MNXR151979: D-ribose 5-phosphate,D-glyceraldehyde 3-phosphate pyridoxal 5'-phosphate-lyase (glutamine-hydrolyzing)

Reaction: alpha-D-ribofuranose 5-phosphate (MNXM1363910) + D-glyceraldehyde 3-phosphate (MNXM1372045) + L-glutamine (MNXM37) = pyridoxal 5'-phosphate (MNXM161) + 3 H(+) (MNXM1) + L-glutamate (MNXM741173) + phosphate (MNXM9) + 3 H2O (WATER)
Mass and charge balanced.
EC numbers: 4.3.3.6 (pyridoxal 5'-phosphate synthase (glutamine hydrolyzing))

The same reaction in each source database:
- KEGG R10089 (D-ribose 5-phosphate,D-glyceraldehyde 3-phosphate pyridoxal 5'-phosphate-lyase (glutamine-hydrolyzing)): D-Ribose 5-phosphate + D-Glyceraldehyde 3-phosphate + L-Glutamine <=> Pyridoxal phosphate + L-Glutamate + 3 H2O + Orthophosphate
- ModelSEED rxn21635 (pyridoxal 5'-phosphate synthase (glutamine hydrolyzing); D-ribose 5-phosphate,D-glyceraldehyde 3-phosphate pyridoxal 5'-phosphate-lyase; D-ribose 5-phosphate,D-glyceraldehyde 3-phosphate pyridoxal 5'-phosphate-lyase (glutamine-hydrolyzing); PdxST; RXN-11322.c; glutamine amidotransferase subunit PdxT; pyridoxal 5'-phosphate synthase subunit PdxS): L-Glutamine + ribose-5-phosphate + Glyceraldehyde3-phosphate = 3 H2O + Phosphate + Pyridoxal phosphate + L-Glutamate + H+
